Pathway figure: A schematic overview of how homeostatic control mechanisms might occur in phospholipid biosynthesis, showing the biophysical concepts of membrane order, spontaneous curvature and stored elastic energy
Paper: Mammalian phospholipid homeostasis: evidence that membrane curvature elastic stress drives homeoviscous adaptation in vivo. Marcus K. Dymond. J R Soc Interface. 2016 Aug;13(121):20160228. PMC5014058, F1

Caption: A schematic overview of how homeostatic control mechanisms might occur in phospholipid biosynthesis, showing the biophysical concepts of membrane order, spontaneous curvature and stored elastic energy. A simplified phospholipid biosynthetic pathway, where PC, PE, PI, PA, PS and DAG are phosphatidylcholine, phosphatidylethanolamine, phosphatidylinositol, phosphatidic acid, phosphatidylserine and diacylglycerol lipids, respectively, is also shown. Membrane bound proteins involved in lipid biosynthesis, which can sense and regulate the biophysical properties of the membrane, the environmental contributions to lipid composition and health implications of understanding lipid biosynthesis are also summarized.
